small nucleolar RNA SNOR144
KEGG ortholog K28295
Symbol: SNOR144

Genes in model organisms:
  Arabidopsis thaliana (thale cress): AT5G00750
